acetyl-CoA:oxaloacetate C-acetyltransferase (thioester-hydrolysing)
KEGG reaction R00351

Equation
Citrate + CoA <=> Acetyl-CoA + H2O + Oxaloacetate

Compounds
* H2O (C00001, H2O)
* CoA (C00010, C21H36N7O16P3S)
* Acetyl-CoA (C00024, C23H38N7O17P3S)
* Oxaloacetate (C00036, C4H4O5)
* Citrate (C00158, C6H8O7)

Substrate-product pairs
* CoA / Acetyl-CoA (RC00004)
* Oxaloacetate / Citrate (RC00067)

Pathways
* Citrate cycle (TCA cycle) (map00020)
* Glyoxylate and dicarboxylate metabolism (map00630)
* Metabolic pathways (map01100)
* Biosynthesis of secondary metabolites (map01110)
* Microbial metabolism in diverse environments (map01120)
* Carbon metabolism (map01200)
* 2-Oxocarboxylic acid metabolism (map01210)
* Biosynthesis of amino acids (map01230)

Modules
* Citrate cycle (TCA cycle, Krebs cycle) (M00009)
* Citrate cycle, first carbon oxidation, oxaloacetate => 2-oxoglutarate (M00010)
* Glyoxylate cycle (M00012)
* Methylaspartate cycle (M00740)

Enzymes
* 4.1.3.8 Transferred to (EC 2.3.3.1)
* citrate synthase (unknown stereospecificity) (EC 2.3.3.16)
* 4.1.3.29 Transferred to (EC 2.3.3.3)
* 4.1.3.32 2,3-dimethylmalate lyase (EC 2.3.3.5)

Orthologs
* citrate synthase (CS, gltA, K01647): human CS; budding yeast CIT2, CIT1, CIT3; Arabidopsis CSY3, ATCS, CSY1, CSY2, CSY5; E. coli gltA
* 2-methylcitrate synthase (prpC, K01659): E. coli prpC
* citrate (Re)-synthase (K05942)
* 2-methylcitrate synthase (MCSA, K27797)

Comment
* (pro-S)-carboxymethyl-forming (ec 2.3.3.1)
* (pro-R)-carboxymethyl-forming (ec 2.3.3.3)
* unknown stereospecificity (ec 2.3.3.16)

Cross-references
* RHEA: 16848
